Pathway: gluconeogenesis
Organism: Oryzias latipes (Japanese rice fish) (Japanese killifish)

Class: Carbohydrate biosynthesis

Member: Triosephosphate isomerase, gene tpi1, UniProt Q589R5, EC 5.3.1.1, 4.2.3.3
  D-glyceraldehyde 3-phosphate = dihydroxyacetone phosphate [RHEA:18585]
  dihydroxyacetone phosphate = methylglyoxal + phosphate [RHEA:17937]
  Location: Cytoplasm
  Evidence for the pathway: by sequence model
